Operon: yqeK
Organism: Escherichia coli K-12 MG1655
Source: RegulonDB 14.5
Location: 2989935-2990360, reverse strand
Promoter sequences: the transcription start is the capital letter

Genes in order:
1. yqeK (b2849): protein YqeK

Transcription units:
- yqeK; activated by Nac. Weak evidence.
